One subsystem of iJN1463, a genome-scale metabolic model of Pseudomonas putida KT2440: 4 reactions and 4 genes.

reaction | equation | compartment | EC | gene rule | PMID
Nitric oxide dioxygenase | Nicotinamide adenine dinucleotide - reduced + 2 Nitric oxide + 2 O2 => H+ + Nicotinamide adenine dinucleotide + 2 Nitrate | cytosol | 1.14.12.17 | hmp | -
Nitrate reductase (NADH) | H+ + Nicotinamide adenine dinucleotide - reduced + Nitrate => H2O + Nicotinamide adenine dinucleotide + Nitrite | cytosol | 1.7.1.2, 1.7.1.1 | PP_1703 | -
Nitrite Reductase (NADH) | 5 H+ + 3 Nicotinamide adenine dinucleotide - reduced + Nitrite => 2 H2O + 3 Nicotinamide adenine dinucleotide + Ammonium | cytosol | 1.7.1.4, 1.7.1.15 | nirB and nirD | -
Nitric oxide dioxygenase | Nicotinamide adenine dinucleotide phosphate - reduced + 2 Nitric oxide + 2 O2 => H+ + Nicotinamide adenine dinucleotide phosphate + 2 Nitrate | cytosol | 1.14.12.17 | hmp | -

Genes: hmp, PP_1703, nirB, nirD

Subsystem: Nitrogen Metabolism